Pathway figure: Left: the PI3K/AKT/mTOR pathway is mainly activated by nutrients (not shown) and growth factors, binding to receptor tyrosine kinases and activating PI3K
Paper: Potential Therapeutic Targets in Uterine Sarcomas. Tine Cuppens, et al. Sarcoma. 2015;2015:243298. PMC4632006, Figure 1
Candidate Homo sapiens genes, from OCR of the figure and alias matching: PTEN, APC, BMPR2, CTNNB1, TSC2, TSC1, RHEB, SMAD5, SMAD1, MTOR, DEPTOR, EIF4B, EIF4E, ROR2

Caption: Left: the PI3K/AKT/mTOR pathway is mainly activated by nutrients (not shown) and growth factors, binding to receptor tyrosine kinases and activating PI3K. As PIP2 (phosphatidylinositol 4,5-bisphosphate) is converted to PIP3 (phosphatidylinositol 3,4,5-trisphosphate), PDK1 (pyruvate dehydrogenase kinase, isozyme 1) phosphorylates AKT1 (v-akt murine thymoma viral oncogene homolog 1) upon PIP3-mediated recruitment to the plasma membrane. AKT1 inhibits TSC1/2 (tuberous sclerosis 1/2), relieving the inhibition of Rheb (Ras homolog enriched in brain), which activates mTOR. The recruitment of Raptor (regulatory associated protein of MTOR, complex 1), Deptor (DEP domain containing MTOR-interacting protein), and GβL (mLST8; G protein beta subunit-like MTOR associated protein, LST8 homolog) gives rise to the mTOR complex 1 (mTORC1). Upon activation of S6K1 (ribosomal protein S6 kinase 1) and inhibition of 4EBP-1 (EIF4EBP1; eukaryotic translation initiation factor 4E binding protein 1), protein translation is stimulated by activation of ribosomal protein S6 and eIF4B and E (eukaryotic translation initiation factor 4B and E). Additionally, AKT1 activates β-catenin signaling. Middle: BMP (bone morphogenetic protein) signaling is modulated through binding of BMPs to BMPR1 and BMPR2 (bone morphogenetic protein receptor type I/II) and the coreceptor endoglin, activating Smad1/5/8 and leading to transcription of target genes involved in angiogenesis and proliferation. Endoglin may also activate PI3K/AKT signaling. Right: canonical Wnt signaling is activated by binding of Wnt to the Frizzled receptor and the LRP (low-density lipoprotein receptor-related protein) coreceptor. Upon recruitment of Dsh (dishevelled) and Axin to the plasma membrane, the β-catenin destruction complex, which contains Axin, APC (adenomatosis polyposis coli), GSK3 (glycogen synthase kinase 3), and CKI (casein kinase 1), is inactivated, leading to β-catenin accumulation and transcription of target genes after association with TCF/LEF (transcription factor/lymphoid enhancer-binding factor). Noncanonical signaling plays a role in cell migration, invasion, and cytoskeleton arrangement and is mediated through binding of Wnt to Frizzled and other coreceptors such as ROR2 (receptor tyrosine kinase-like orphan receptor 2) or without coreceptors.
